ICI 89406
Rattus norvegicus, Comparative Toxicogenomics Database, MeSH C025716

Interactions in context:
- ICI 89406 binds to and results in decreased activity of ADRB1 protein (PMID 17628611)
- ICI 89406 inhibits the reaction [Iodocyanopindolol binds to ADRB1 protein] (PMID 8096834)
